Breast cancer cells obtain an osteomimetic feature via epithelial-mesenchymal transition that have undergone BMP2/RUNX2 signaling pathway induction
Breast cancer cells obtain an osteomimetic feature via epithelial-mesenchymal transition that have undergone BMP2/RUNX2 signaling pathway induction. Cong-Cong Tan, et al. Oncotarget. 2016 Nov 29;7(48):79688-79705. PMC5346745, Figure 7

CAF/BMP2 signaling in the primary cancer stroma confers an osteomimetic feature with ectopic co-expression of BRGs upon cancer cells, which acquires the advantages of chemotaxis, adhesion, colonization, proliferation and multidrug resistance in the bone microenvironment.

Possible Homo sapiens genes, matched automatically to the figure's text: BMP2, RUNX2, TGFB1, TGFB3, TGFB2
